Caption: Interplay between differential metabolites in HD group compared to ND group. Metabolic pathways are illustrated based on information obtained from KEGG database. Red boxes represent increased metabolites, blue boxes show decreased metabolites, blank boxes reveal no significant changes in metabolites. Numbers 1 to 12 represent metabolic pathways with impact value larger than 0.1 (Figure 5). ND group: normal diet group, n = 10; LD group: low dose group, n = 10; HD group: high dose group, n = 10
Paper: Untargeted Metabolite Profiling Reveals Acute Toxicity of Pentosidine on Adipose Tissue of Rats. Chuanqin Hu, et al. Metabolites. 2024 Oct;14(10). PMC11509468, F8
Pathway figure: Interplay between differential metabolites in HD group compared to ND group
